Reaction catalysed:
- N(2)-acetyl-L-ornithine + H2O = L-ornithine + acetate
Rhea reactions: N(2)-acetyl-L-ornithine + H2O = L-ornithine + acetate (RHEA:15941)
Cofactors recorded on its proteins: Zn(2+) (72), Co(2+) (72), glutathione (70)
Pathways recorded on its proteins:
- Amino-acid biosynthesis; L-arginine biosynthesis; L-ornithine from N(2)-acetyl-L-ornithine (linear) (73)

Swiss-Prot proteins (73 in 73 organisms):
- Aliivibrio fischeri (strain ATCC 700601 / ES114) (Vibrio fischeri): argE (Q5E2E4)
- Aliivibrio fischeri (strain MJ11) (Vibrio fischeri): argE (B5FBP7)
- Aliivibrio salmonicida (strain LFI1238) (Vibrio salmonicida (strain LFI1238)): argE (B6EMN5)
- Arabidopsis thaliana (Mouse-ear cress): At4g17830 (Q9C5C4)
- Buchnera aphidicola subsp. Acyrthosiphon pisum (strain 5A): argE (B8D8K5)
- Buchnera aphidicola subsp. Acyrthosiphon pisum (strain APS) (Acyrthosiphon pisum symbiotic bacterium): argE (P57155)
- Buchnera aphidicola subsp. Acyrthosiphon pisum (strain Tuc7): argE (B8D6V9)
- Buchnera aphidicola subsp. Schizaphis graminum (strain Sg): argE (P59085)
- Dictyostelium discoideum (Social amoeba): argE (P54638)
- Edwardsiella ictaluri (strain 93-146): argE (C5BC62)
- Enterobacter sp. (strain 638): argE (A4WG54)
- Erwinia tasmaniensis (strain DSM 17950 / CFBP 7177 / CIP 109463 / NCPPB 4357 / Et1/99): argE (B2VGA3)
- Escherichia coli (strain 55989 / EAEC): argE (B7LA57)
- Escherichia coli (strain ATCC 8739 / DSM 1576 / NBRC 3972 / NCIMB 8545 / WDCM 00012 / Crooks): argE (B1IVC1)
- Escherichia coli (strain K12 / DH10B): argE (B1XBC2)
- Escherichia coli (strain K12 / MC4100 / BW2952): argE (C5A0C3)
- Escherichia coli (strain K12): argE (P23908)
- Escherichia coli (strain SE11): argE (B6I5H3)
- Escherichia coli (strain SMS-3-5 / SECEC): argE (B1LNR7)
- Escherichia coli O127:H6 (strain E2348/69 / EPEC): argE (B7UNT3)
- Escherichia coli O139:H28 (strain E24377A / ETEC): argE (A7ZUH5)
- Escherichia coli O157:H7: argE (Q8X742)
- Escherichia coli O157:H7 (strain EC4115 / EHEC): argE (B5Z059)
- Escherichia coli O17:K52:H18 (strain UMN026 / ExPEC): argE (B7NFQ7)
- Escherichia coli O45:K1 (strain S88 / ExPEC): argE (B7MI93)
- Escherichia coli O6:H1 (strain CFT073 / ATCC 700928 / UPEC): argE (Q8FB97)
- Escherichia coli O6:K15:H31 (strain 536 / UPEC): argE (Q0TAA3)
- Escherichia coli O7:K1 (strain IAI39 / ExPEC): argE (B7NU43)
- Escherichia coli O8 (strain IAI1): argE (B7M711)
- Escherichia coli O81 (strain ED1a): argE (B7MR48)
- Escherichia coli O9:H4 (strain HS): argE (A8A765)
- Escherichia fergusonii (strain ATCC 35469 / DSM 13698 / CCUG 18766 / IAM 14443 / JCM 21226 / LMG 7866 / NBRC 102419 / NCTC 12128 / CDC 0568-73): argE (B7LUN8)
- Klebsiella variicola (strain 342) (Klebsiella pneumoniae): argE (B5XZ19)
- Leptospira biflexa: argE (P13440)
- Moritella abyssi: argE (Q9K4Z2)
- Moritella profunda: argE (Q9K4Z7)
- Myxococcus xanthus: argE (O68873)
- Pasteurella multocida (strain Pm70): argE (Q9CLT9)
- Pectobacterium atrosepticum (strain SCRI 1043 / ATCC BAA-672) (Erwinia carotovora subsp. atroseptica): argE (Q6DAR2)
- Pectobacterium carotovorum subsp. carotovorum (strain PC1): argE (C6DI82)
- Photorhabdus laumondii subsp. laumondii (strain DSM 15139 / CIP 105565 / TT01) (Photorhabdus luminescens subsp. laumondii): argE (Q7MYD5)
- Proteus mirabilis (strain HI4320): argE (B4F192)
- Salmonella agona (strain SL483): argE (B5F0U6)
- Salmonella arizonae (strain ATCC BAA-731 / CDC346-86 / RSK2980): argE (A9MI13)
- Salmonella choleraesuis (strain SC-B67): argE (Q57H96)
- Salmonella dublin (strain CT_02021853): argE (B5FPX2)
- Salmonella enteritidis PT4 (strain P125109): argE (B5QXQ2)
- Salmonella gallinarum (strain 287/91 / NCTC 13346): argE (B5RF48)
- Salmonella heidelberg (strain SL476): argE (B4TCQ3)
- Salmonella newport (strain SL254): argE (B4T0W8)
- Salmonella paratyphi A (strain AKU_12601): argE (B5BJN1)
- Salmonella paratyphi A (strain ATCC 9150 / SARB42): argE (Q5PK76)
- Salmonella paratyphi B (strain ATCC BAA-1250 / SPB7): argE (A9N0G7)
- Salmonella schwarzengrund (strain CVM19633): argE (B4TQH3)
- Salmonella typhi: argE (Q8Z308)
- Salmonella typhimurium (strain LT2 / SGSC1412 / ATCC 700720): argE (Q8ZKL9)
- Shigella boydii serotype 18 (strain CDC 3083-94 / BS512): argE (B2TWF2)
- Shigella boydii serotype 4 (strain Sb227): argE (Q31U31)
- Shigella dysenteriae serotype 1 (strain Sd197): argE (Q32AB8)
- Shigella flexneri: argE (P59600)
- Shigella flexneri serotype 5b (strain 8401): argE (Q0SY37)
- Shigella sonnei (strain Ss046): argE (Q3YV19)
- Vibrio atlanticus (strain LGP32) (Vibrio splendidus (strain Mel32)): argE (B7VLL4)
- Vibrio campbellii (strain ATCC BAA-1116): argE (A7MXC2)
- Vibrio cholerae serotype O1 (strain ATCC 39315 / El Tor Inaba N16961): argE (Q9KNT5)
- Vibrio cholerae serotype O1 (strain ATCC 39541 / Classical Ogawa 395 / O395): argE (A5F4Z7)
- Vibrio cholerae serotype O1 (strain M66-2): argE (C3LRV6)
- Vibrio parahaemolyticus serotype O3:K6 (strain RIMD 2210633): argE (P59601)
- Vibrio vulnificus (strain CMCP6): argE (Q8DCN1)
- Vibrio vulnificus (strain YJ016): argE (Q7MH69)
- Yersinia pestis: argE (Q8ZA85)
- Yersinia pseudotuberculosis serotype I (strain IP32953): argE (Q66G73)
- Yersinia pseudotuberculosis serotype O:1b (strain IP 31758): argE (A7FCZ8)

This is EC 3.5.1.16, acetylornithine deacetylase.
Other names: acetylornithinase; N-acetylornithinase
Class: Hydrolases (EC 3.-.-.-) > Acting on carbon-nitrogen bonds, other than peptide bonds (EC 3.5.-.-) > In linear amides (EC 3.5.1.-)
Comments:
- Also hydrolyzes N-acetylmethionine.
